Relations of Homo sapiens PIM1 in PhosphoSitePlus, through Pathway Commons

PIM1 controls phosphorylation of ABCG2 [PMID 18056989, 37887994]; ABI2 [PMID 19917258, 20071362, 20886841, 21413766, 21712546, 21983960 and 14 more]; AR [PMID 11156376, 11404460, 14555644, 17470458, 18332867, 21601007 and 11 more]; BAD [PMID 10558990, 10611223, 10976111, 11085518, 11577096, 11825565 and 73 more]; CAPZA1 [PMID 21712546, 23312004, 25159151, 27251275, 32771000]; CAPZB [PMID 23312004, 32771000]; CBX8 [PMID 34253692]; CDKN1A [PMID 10753973, 11231573, 11463845, 11756412, 11779850, 15001356 and 13 more]; CDKN1B [PMID 12042314, 12244301, 12244302, 12244303, 14504289, 15057270 and 30 more]; CXCR4 [PMID 16357147, 19687226, 20048153, 21712546, 23186163, 24632620 and 9 more]; DEPDC5 [PMID 21712546, 23312004, 25850435, 27251275, 31548394, 32645325]; DNM1L [PMID 17553808, 18838687, 21646527, 23185298, 23979843, 24561342 and 48 more]; EIF4B [PMID 17081983, 18220336, 19276368, 19651622, 20044836, 20068231 and 31 more]; EPAS1 [PMID 34211090]; FOXO3 [PMID 10102273, 10910908, 10995739, 11154281, 11956329, 12506011 and 66 more]; FOXP3 [PMID 25096571]; H3C1 [PMID 6281254, 10856237, 10911985, 10949293, 11314006, 11784863 and 165 more]; H3C10 [PMID 6281254, 10856237, 10911985, 10949293, 11314006, 11784863 and 165 more]; H3C11 [PMID 6281254, 10856237, 10911985, 10949293, 11314006, 11784863 and 165 more]; H3C12 [PMID 6281254, 10856237, 10911985, 10949293, 11314006, 11784863 and 165 more]; H3C2 [PMID 6281254, 10856237, 10911985, 10949293, 11314006, 11784863 and 165 more]; H3C3 [PMID 6281254, 10856237, 10911985, 10949293, 11314006, 11784863 and 165 more]; H3C4 [PMID 6281254, 10856237, 10911985, 10949293, 11314006, 11784863 and 165 more]; H3C6 [PMID 6281254, 10856237, 10911985, 10949293, 11314006, 11784863 and 165 more]; H3C7 [PMID 6281254, 10856237, 10911985, 10949293, 11314006, 11784863 and 165 more].
PIM1 controls phosphorylation of H3C8 [PMID 6281254, 10856237, 10911985, 10949293, 11314006, 11784863 and 165 more]; HBP1 [PMID 19276368, 20736484, 23312004, 24719451, 25884760, 27251275 and 1 more]; HIF1A [PMID 21712546, 27245613, 27245614, 34211090]; IRS1 [PMID 15364919, 16020478, 16914728, 17360977, 17709744, 18220336 and 27 more]; IRS2 [PMID 15364919, 17494752, 18669648, 20736484, 21712546, 22251793 and 3 more]; LDHA [PMID 21712546, 25159151, 27281782, 36239424]; MAP3K5 [PMID 11154276, 12697749, 14500571, 15242986, 15558056, 15782121 and 10 more]; MARK3 [PMID 15319445]; MDM2 [PMID 11504915, 11715018, 11850850, 11923280, 11960368, 11983168 and 53 more]; MYC [PMID 20363803, 21712546, 22115753, 22496350, 23186163, 23312004 and 8 more]; NDRG1 [PMID 15302935, 15461589, 16964243, 17220478, 18669648, 19362540 and 44 more]; NFATC1 [PMID 9072970, 11823475, 12351631, 21552520, 23749302, 24719451 and 6 more]; NKX3-1 [PMID 16581776, 18757402, 23129228, 25777618, 31213464]; NOS3 [PMID 10671564, 12171920, 15136572, 19962452, 20166139, 20479254 and 12 more]; POU5F1 [PMID 21983960, 22474382]; PSMD2 [PMID 17323924, 19413330, 19664995, 19690332, 20068231, 21044959 and 15 more]; RELA [PMID 9660950, 11027313, 11931769, 12230568, 12628924, 15516339 and 51 more]; RUNX3 [PMID 18767071]; SKP2 [PMID 9858587, 18239684, 18669648, 18691976, 19276368, 19651622 and 27 more]; STAT5B [PMID 11046040, 11875080, 12901872, 17822672, 19923221, 22442148 and 2 more]; STK11 [PMID 21281788, 34193159]; UHRF1 [PMID 28394343, 38446667]; YWHAZ [PMID 23911959, 25850435, 27251275, 34697370].
PIM1 has its phosphorylation controlled by PRKCA [PMID 30017192].